methamidophos
organism not stated, Comparative Toxicogenomics Database, MeSH C014655

Methamidophos results in decreased activity of protein:
- ACHE (PMID 18290547)
- PNPLA6 (PMID 8211998)

Methamidophos affects the activity of protein:
- PNPLA6 (PMID 8393746)

Interactions in context:
- acephate inhibits the reaction [methamidophos binds to and results in decreased activity of ACHE protein] (PMID 3798464)
- methamidophos binds to and results in decreased activity of ACHE protein (PMID 3798464)
- methamidophos binds to and results in increased phosphorylation of and results in decreased activity of ACHE protein (PMID 4060156, 9568380)
